Caption: The general scheme of metabolic pathway PhSC [25]
Paper: A GC-MS Chemotaxonomic Study on Lipophilic Compounds in the Bark of S. aucuparia subsp. sibirica Trees from the Population Growing in Akademgorodok, Novosibirsk (Russia). Asya R. Vasilieva, et al. Metabolites. 2023 Jun;13(6). PMC10301433, F6
Pathway figure: GC-MS Chemotaxonomic Study on Lipophilic Compounds in the Bark of S. aucuparia subsp. sibirica Trees from the Population Growing in Akademgorodok, Novosibirsk (Russia)
